GTPBP10
Organism: Homo sapiens
Identifier: A4D1E9
Protein name: GTP-binding protein 10

Regulation collected from pathway and interaction resources:
1. MYC (Myc proto-oncogene protein) activates GTPBP10 [SPIKE; PMID 17093053]
2. AR (Androgen receptor) regulates transcription of GTPBP10 [HTRIdb; PMID 20610535]
3. Binding partners, no direction known: NECAB2 [HPRD, SPIKE; PMID 16189514]

Intercellular roles and location: intracellular